ACOT2 (Acyl-coenzyme A thioesterase 2, mitochondrial, P49753), Homo sapiens

Lipid metabolism enzyme curated in SwissLipids (SLP:000000590). Curated reactions: 9.

1. tetradecanoyl-CoA + H2O => CoA + H+ + tetradecanoate (RHEA:40120)
2. hexadecanoyl-CoA + H2O => CoA + hexadecanoate + H+ (RHEA:16646)
3. H2O + octadecanoyl-CoA => CoA + octadecanoate + H+ (RHEA:30140)
4. eicosanoyl-CoA + H2O => CoA + H+ + eicosanoate (RHEA:40148)
5. H2O + decanoyl-CoA => decanoate + H+ + CoA (RHEA:40060)
6. H2O + dodecanoyl-CoA => CoA + H+ + dodecanoate (RHEA:30136)
7. (9Z)-octadecenoyl-CoA + H2O => H+ + (9Z)-octadecenoate + CoA (RHEA:40140)
8. H2O + (9Z)-hexadecenoyl-CoA => CoA + (9Z)-hexadecenoate + H+ (RHEA:40132)
9. (9E)-octadecenoyl CoA + H2O => H+ + CoA + (9E)-octadecenoate (RHEA:40724)